MNXR181279: alcohol dehydrogenase [NAD(P)+]

Reaction: NADH (MNXM10) + (R)-(+)-citronellal (MNXM5387) = (-)-borneol (MNXM1371485) + NAD(+) (MNXM8)
Not balanced or not checked.
Compounds:
- NADH (MNXM10; chebi:57945), C21H27N7O14P2, charge -2, SMILES NC(=O)C1=CN([C@@H]2O[C@H](COP(=O)([O-])OP(=O)([O-])OC[C@H]3O[C@@H](N4C=NC5=C4N=CN=C5N)[C@H](O)[C@@H]3O)[C@@H](O)[C@H]2O)C=CC1
- (R)-(+)-citronellal (MNXM5387; chebi:299), C10H18O, charge 0, SMILES CC(C)=CCC[C@@H](C)CC=O
- (-)-borneol (MNXM1371485; metacycM:CPD-1908), C10H18O, charge 0, SMILES CC1(C)[C@H]2CC[C@]1(C)C(O)C2
- NAD(+) (MNXM8; chebi:57540), C21H26N7O14P2, charge -1, SMILES NC(=O)C1=CC=C[N+]([C@@H]2O[C@H](COP(=O)([O-])OP(=O)([O-])OC[C@H]3O[C@@H](N4C=NC5=C4N=CN=C5N)[C@H](O)[C@@H]3O)[C@@H](O)[C@H]2O)=C1
EC numbers: 1.1.1.71 (alcohol dehydrogenase [NAD(P)(+)])

The same reaction in each source database:
- ModelSEED rxn35944 (alcohol dehydrogenase [NAD(P)+]; ALCOHOL-DEHYDROGENASE-NADP+-RXN.c.metaexp.CPD-12885_CPD-1908_NAD_NADH; alcohol dehydrogenase [NAD(P)]; alcohol:NAD(P)+ oxidoreductase; aldehyde reductase (NADPH/NADH); retinal reductase): NAD + H+ + (-)-Borneol = NADH + (R)-(+)-Citronellal
